IRAG1: pathway-derived functional interactions
Reactome functional interaction network. Organism: Homo sapiens.

- IRAG1 is acted on by [catalysis] PRKG1, PRKG2.
- IRAG1 is functionally linked, without direction, to [same complex] ITPR1.